The Cytoskeleton-associated Protein 4 (CKAP4) Family (TC 8.A.149)

Transporter Classification Database family. Class 8: Accessory Factors Involved in Transport; subclass 8.A: Auxiliary transport proteins. 3 transport systems.

8.A.149.1.1  Cytoskeleton-associated protein 4, CKAP4, of 602 aas and one or two adjacent TMSs near the N-terminus. It mediates the anchoring of the endoplasmic reticulum to microtubules (Vedrenne et al. 2005). Palmitoylated CKAP4 regulates mitochondrial functions through an interaction with VDAC2 at ER-mitochondrion contact sites (Harada et al. 2020).
  Example: CKAP4 of Homo sapiens
  Protein: CKAP4 (Q07065) - Cytoskeleton-associated protein 4 - Homo sapiens (Human) - Endoplasmic reticulum membrane / Single-pass type II membrane protein

8.A.149.1.2  Cytoskeleton-associated protein 4, CKAP4, of 426 aas and 1 TMS near the N-terminus.
  Example: CKAP4 of Carassius gibelio
  Protein: XP_052409872.1 - cytoskeleton-associated protein 4 - Carassius gibelio - 1 TMS

8.A.149.1.3  Cytoskeleton-associated protein 4 isoform X2, CKAP4-X2, of 475 aas and 1 TMS near the N-terminus.
  Example: CKAP of Pimephales promelas (fathead minnow)
  Protein: XP_039526151.1 - cytoskeleton-associated protein 4 isoform X2 - Pimephales promelas - 1 TMS